Organism: Rattus norvegicus
Source: iPTMnet
Note: the organism is that of the substrates

Substrates (phosphorylation sites) (2):
- Acly (ATP citrate lyase): S454 (UniProt); PMID 12107176
- Bckdha (branched chain keto acid dehydrogenase E1 subunit alpha): S333 (UniProt); PMID 22673903

Enzyme: BCKDK
